Pnpla6, patatin-like phospholipase domain containing 6 (Mus musculus)
============================================================

Lipid-related gene in the LIPID MAPS Proteome Database (LMP006595). Gene ID 50767. UniProt Q3TRM4.

Synonyms: AI661849; MSws; Nte
Alternate names: neuropathy target esterase; Swiss cheese; Swiss-cheese; patatin-like phospholipase domain-containing protein 6
Map Location: 8 A1.1 8 1.92 cM
EC Number: 3.1.1.5
Catalytic Activity: 2-lysophosphatidylcholine + H(2)O = glycerophosphocholine + a carboxylate.
Enzyme Regulation: Inhibited by a series a OPs such as mipafox (MPX), phenyl saligenin phosphate (PSP), phenyl dipentyl phosphinate (PDPP), diisopropyl fluorophosphate and paraoxon. {ECO:0000269 PubMed:16963094}.
Function: Phospholipase B that deacylates intracellular phosphatidylcholine (PtdCho), generating glycerophosphocholine (GroPtdCho). This deacylation occurs at both sn-2 and sn-1 positions of PtdCho. Its specific chemical modification by certain organophosphorus (OP) compounds leads to distal axonopathy. {ECO:0000269 PubMed:12640454, ECO:0000269 PubMed:16963094}.
Ptm: Glycosylated. {ECO:0000250}.
Similarity: Belongs to the NTE family. {ECO:0000305}.
Similarity: Contains 1 patatin domain. {ECO:0000305}.
Similarity: Contains 3 cyclic nucleotide-binding domains. {ECO:0000255 PROSITE-ProRule:PRU00060}.
Subcellular Location: Endoplasmic reticulum membrane {ECO:0000269 PubMed:16963094}; Single-pass type I membrane protein {ECO:0000269 PubMed:16963094}; Cytoplasmic side {ECO:0000269 PubMed:16963094}. Note=Anchored to the cytoplasmic face of the endoplasmic reticulum by its amino-terminal transmembrane segment.
Tissue Specificity: Expressed ubiquitously in brain of young mice. Reaching adulthood, there is a most prominent expression in Purkinje cells, granule cells and pyramidal neurons of the hippocampus and some large neurons in the medulla oblongata, nucleus dentatus and pons. {ECO:0000269 PubMed:10640712}.
KEGG pathways: Glycerophospholipid metabolism
GO function: carboxylic ester hydrolase activity (ISS); lysophospholipase activity (IEA)
GO process: angiogenesis (IMP); lipid catabolic process (IEA); organ morphogenesis (IMP); phosphatidylcholine metabolic process (IEA)
GO component: endoplasmic reticulum (IEA); integral component of membrane (IEA)
Domains: Acyl transferase/acyl hydrolase/lysophospholipase; Cyclic nucleotide-binding domain; Cyclic nucleotide-binding-like; Lysophospholipase patatin, conserved site; Patatin/Phospholipase A2-related; RmlC-like jelly roll fold